Mode of action of thalidomide and its derivatives in regulating host inflammatory response
Thalidomide and Phosphodiesterase 4 Inhibitors as Host Directed Therapeutics for Tuberculous Meningitis: Insights From the Rabbit Model. Ranjeet Kumar, et al. Front Cell Infect Microbiol. 2019;9:450. PMC6972508, F2

Potential mode of action of thalidomide and its derivatives in regulating host inflammatory response. IMiDs and SelCiDs are derivatives of thalidomide with anti-inflammatory properties. However, compounds of these two classes of anti-inflammatory agents function differentially as shown. Red arrow indicates down-regulation and green arrow indicate up-regulation. θ indicates inhibition of the pathway.

Candidate Homo sapiens genes, from OCR of the figure and alias matching: IKZF3, IL2, MMP1, IL1B
